Organism: Homo sapiens

Ligands in cell-cell communication lists:
- Dehydroepiandrosterone: listed by MEBOCOST, MetaLinksDB; metabolite nuclear receptor; metabolite activation; metabolite binding; score 840
- Estradiol: listed by MEBOCOST, MetaLinksDB; metabolite nuclear receptor; metabolite activation; metabolite binding; score 893
- Lithocholic acid: listed by MEBOCOST, MetaLinksDB; metabolite nuclear receptor; metabolite activation; metabolite binding; score 915
- Pregnenolone: listed by MEBOCOST, MetaLinksDB; metabolite nuclear receptor; metabolite activation; score 956
- Pregnenolone (made or released through CYP11A1+FDX2+FDX1+FDXR): listed by CellChatDB v2, CellPhoneDB v5; Pregnenolone signalling; non-protein signaling; Signaling by Steroids; ligand-receptor
- 13-cis-Retinoic acid: listed by MetaLinksDB; metabolite activation; score 700
- 17-Epiestriol: listed by MetaLinksDB; metabolite binding; score 393
- 17-Hydroxyprogesterone: listed by MetaLinksDB; metabolite binding; score 443
- 17a-Ethynylestradiol: listed by MetaLinksDB; metabolite binding; score 860; metabolite activation
- 5b-Dihydrotestosterone: listed by MetaLinksDB; metabolite binding; score 351
- 5beta-Cholestane-3alpha,7alpha,12alpha-triol: listed by MetaLinksDB; metabolite activation
- 9-cis-Retinoic acid: listed by MetaLinksDB; metabolite binding; score 351
- Aldosterone: listed by MetaLinksDB; metabolite binding; score 358
- Androstanedione: listed by MetaLinksDB; metabolite binding; score 290
- Androstenedione: listed by MetaLinksDB; metabolite binding; score 284
- Androstenol: listed by MetaLinksDB; metabolite binding; score 519
- Bexarotene: listed by MetaLinksDB; metabolite binding; score 330
- Budesonide: listed by MetaLinksDB; metabolite binding; score 790; metabolite activation
- CYP11A1+FDX1+FDX2+FDXR: listed by OmniPath ligrecextra
- CYP19A1 (Aromatase): listed by OmniPath ligrecextra
- Calcitriol: listed by MetaLinksDB; metabolite binding; score 627
- Cholic acid: listed by MetaLinksDB; metabolite binding; score 486
- Clobetasol: listed by MetaLinksDB; metabolite activation; score 700
- Crustecdysone: listed by MetaLinksDB; metabolite binding; score 446
- DHEA (made or released through UBASH3B): listed by CellChatDB v2; DHEA signalling; non-protein signaling
- Danazol: listed by MetaLinksDB; metabolite binding; score 347
- Dehydroepiandrosterone (made or released through UBASH3B): listed by CellPhoneDB v5; Signaling by Dehydroepiandrosterone; ligand-receptor
- Desoximetasone: listed by MetaLinksDB; metabolite binding; score 389
- Dexamethasone: listed by MetaLinksDB; metabolite binding; score 784; metabolite activation
- Dibucaine: listed by MetaLinksDB; metabolite activation; score 700
- Dihydrotestosterone: listed by MetaLinksDB; metabolite binding; score 436
- E2 (made or released through CYP19A1): listed by CellChatDB v2; Estradiol signalling; non-protein signaling
- E2 (made or released through HSD17B1): listed by CellChatDB v2; Estradiol signalling; non-protein signaling
- Epitestosterone: listed by MetaLinksDB; metabolite binding; score 291
- Erlotinib: listed by MetaLinksDB; metabolite binding; score 800; metabolite activation
- Estradiol (made or released through CYP19A1): listed by CellPhoneDB v5; Signaling by Steroids; ligand-receptor
- Estradiol (made or released through HSD17B1): listed by CellPhoneDB v5; Signaling by Estradiol; ligand-receptor
- Ethynodiol Diacetate: listed by MetaLinksDB; metabolite binding; score 351
- Finasteride: listed by MetaLinksDB; metabolite activation; score 700
- Flunisolide: listed by MetaLinksDB; metabolite binding; score 781; metabolite activation
- Fluocinonide: listed by MetaLinksDB; metabolite binding; score 437
- Fluorometholone: listed by MetaLinksDB; metabolite binding; score 249
- Flurandrenolide: listed by MetaLinksDB; metabolite binding; score 346
- Fluticasone propionate: listed by MetaLinksDB; metabolite binding; score 385
- Ginkgolide B: listed by MetaLinksDB; metabolite activation; score 700
- Glycerol: listed by MetaLinksDB; metabolite binding; score 818
- HSD17B1 (17-beta-hydroxysteroid dehydrogenase type 1): listed by OmniPath ligrecextra
- Hyperforin: listed by MetaLinksDB; metabolite binding; score 800; score 991; metabolite activation
- Imipenem: listed by MetaLinksDB; metabolite activation; score 700
- Isopimpinellin: listed by MetaLinksDB; metabolite activation; score 700
- Isoursodeoxycholic acid: listed by MetaLinksDB; metabolite binding; score 393
- Lidocaine: listed by MetaLinksDB; metabolite activation; score 727
- Liothyronine: listed by MetaLinksDB; metabolite binding; score 335
- Methyltestosterone: listed by MetaLinksDB; metabolite binding; score 352
- Mifepristone: listed by MetaLinksDB; metabolite binding; score 573
- Nandrolone: listed by MetaLinksDB; metabolite binding; score 363
- Norethindrone: listed by MetaLinksDB; metabolite binding; score 446
- Oleic acid: listed by MetaLinksDB; metabolite binding; score 453
- Omeprazole: listed by MetaLinksDB; metabolite activation; score 763; score 760
- Orlistat: listed by MetaLinksDB; metabolite activation; score 700
- Oxybuprocaine: listed by MetaLinksDB; metabolite activation; score 700
- PA(16:0/16:0): listed by MetaLinksDB; metabolite binding; score 484
- Paclitaxel: listed by MetaLinksDB; metabolite binding; score 974; metabolite activation
- Permethrin: listed by MetaLinksDB; metabolite activation; score 727
- Phenytoin: listed by MetaLinksDB; metabolite activation; score 784
- Prednisolone: listed by MetaLinksDB; metabolite binding; score 306
- Procaine: listed by MetaLinksDB; metabolite activation; score 700
- Progesterone: listed by MetaLinksDB; metabolite binding; score 971; metabolite activation
- Simvastatin: listed by MetaLinksDB; metabolite activation; score 752
- Spironolactone: listed by MetaLinksDB; metabolite binding; score 484
- Stanozolol: listed by MetaLinksDB; metabolite binding; score 301
- Sulfamethazine: listed by MetaLinksDB; metabolite activation; score 700
- Testosterone: listed by MetaLinksDB; metabolite binding; score 465
- Testosterone Propionate: listed by MetaLinksDB; metabolite binding; score 387
- UBASH3B (Ubiquitin-associated and SH3 domain-containing protein B): listed by OmniPath ligrecextra
- all-trans-Retinoic acid: listed by MetaLinksDB; metabolite binding; score 829; metabolite activation
- alpha-Tocopherol: listed by MetaLinksDB; metabolite binding; score 815
- beta-Carotene: listed by MetaLinksDB; metabolite activation; score 775

Receptor: NR1I2
Protein name: Nuclear receptor subfamily 1 group I member 2